Ppp1r3b (MGI:MGI:2177268)
GO-CAM causal activity model. Organism: Mus musculus.

Annotated activities:
- Ppp1r3b acts in negative regulation of glycogen catabolic process [GO_REF:0000008]